MEFV (Homo sapiens): relations recorded in Comparative Toxicogenomics Database
Gene-to-gene relations here were derived automatically, often by joining two papers through a shared chemical. They need not mean that one gene acts on the other.

MEFV has its expression controlled by TGFB1 [PMID 30165855].
MEFV is affected by 17beta-estradiol [PMID 30165855]; 4,4'-sulfonyldiphenol [PMID 31601247]; Gold [PMID 25523186]; N(alpha)-methyl-L-tryptophan [PMID 31054353]; Resveratrol [PMID 23557933]; S-(1,2-dichlorovinyl)-L-cysteine [PMID 35811015]; aflatoxin B1 [PMID 27153756, 30157460]; antimycin A [PMID 33512557]; benzo[a]pyrene [PMID 27901495]; lipopolysaccharide [PMID 35811015]; nickel atom [PMID 23195993]; ozone [PMID 35430440]; valproic acid [PMID 29154799].